dideoxy-dihydrostreptose (cpd23134) in ModelSEED biochemistry

formula C6H12O3, charge 0, mass 132.0; SMILES C[C@@H]1OC[C@H](O)[C@]1(C)O; InChIKey VFUKHTKEAJBZGW-HCWXCVPCSA-N

MetaCyc CPD-11898

Formed in:
- H2O [inside] + ATP [inside] + dideoxy-dihydrostreptose [outside] => ADP [inside] + Phosphate [inside] + H+ [inside] + dideoxy-dihydrostreptose [inside] (rxn18384, EC 3.6.3.17)